Caption: Model for activation and repression of the Cpx regulon. Under nonstressed conditions, CpxP (circles) interacts with the sensing domain of CpxA (central portion of periplasmic domain of CpxA), maintaining the kinase in an off state (thick, black, curvy line). In response to envelope stress, CpxP is titrated away from the sensing domain, perhaps by preferential binding to misfolded proteins (squiggly line), which may also bind to the sensing domain of CpxA and activate the kinase (rectangular form). Activation leads to rapid amplification of the pathway through autoactivation of the cpxRA operon. Upon alleviation of envelope stress, high levels of free CpxP exist in the periplasm which rebind the sensing domain of CpxA and shutoff the response by downregulating the ratio of kinase to phosphatase activity. H, the histidine residue in CpxA that is conserved with those of other HKs; H-P, phosphorylation of this residue; D, aspartate residue in CpxR that is conserved with those of other RRs; D-P, phosphorylation of this residue. The square form of CpxR symbolizes the phosphorylated form that is competent for transcriptional activation of the downstream regulon members.
Paper: The Cpx Envelope Stress Response Is Controlled by Amplification and Feedback Inhibition. Tracy L. Raivio, et al. J Bacteriol. 1999 Sep;181(17):5263-5272. PMC94031, F9
Pathway figure: Model for activation and repression of the Cpx regulon
